HisR regulon
Carboxydothermus hydrogenoformans Z-2901, RegPrecise 3

Biological process: Histidine biosynthesis
Effector: Histidine
Regulator family: TrpR
Regulator locus tag: CHY_1082
Regulog: HisR - Thermoanaerobacterales
Regulator type: Transcription factor
Regulation mode: repressor
Size: 10 genes in 2 operons
Method: comparative genomics reconstruction; positions are relative to the first gene's start codon

Regulated operons:
Operon hisR-hisZ
  Site: TATTTTAGTATATTAAAGTA at -50 (score 5.5)
  hisR (CHY_1082): Predicted histidine repressor, TrpR family
  hisZ (CHY_1083): ATP phosphoribosyltransferase regulatory subunit (EC 2.4.2.17)
Operon hisG-hisD-hisC-hisB-hisH-hisA-hisF-hisIE
  Site: CACTTTAACAAAATAAAGTG at -31 (score 5.7)
  hisG (CHY_1084): ATP phosphoribosyltransferase catalytic subunit (EC 2.4.2.17)
  hisD (CHY_1085): Histidinol dehydrogenase (EC 1.1.1.23)
  hisC (CHY_1086): Histidinol-phosphate aminotransferase (EC 2.6.1.9)
  hisB (CHY_1087): Imidazoleglycerol-phosphate dehydratase (EC 4.2.1.19)
  hisH (CHY_1088): Imidazole glycerol phosphate synthase amidotransferase subunit (EC 2.4.2.-)
  hisA (CHY_1089): Phosphoribosylformimino-5-aminoimidazole carboxamide ribotide isomerase (EC 5.3.1.16)
  hisF (CHY_1090): Imidazole glycerol phosphate synthase cyclase subunit (EC 4.1.3.-)
  hisIE (CHY_1091): Phosphoribosyl-AMP cyclohydrolase (EC 3.5.4.19) / Phosphoribosyl-ATP pyrophosphatase (EC 3.6.1.31)
